# SCF(TIR1) ubiquitin ligase complex, variant CUL2-RBX1A-ASK16
Organism: Arabidopsis thaliana
Complex Portal accession: CPX-1572
Also called: CRL1 complex; Cullin-RING Ligase 1 complex; Cullin-RING ubiquitin Ligase 1 complex; Cullin-Really Interesting New Gene E3 Ligase 1; Cullin-RING E3 ubiquitin ligase 1; SCF-TIR1 ubiquitin-ligase complex
Assembly: Heterotetramer

SCF-TIR1 is a member of the SCF (Skp1-Cullin-F-box) E3 ubiquitin ligase family, which catalyse the last step of ubiquitination cascade, promoting transfer of ubiquitin from an E2 enzyme to form a covalent bond with a substrate lysine. It perceives auxin signal and degrades Aux/IAA transcription repressors.

Properties: CUL2 is elongated and functions as a scaffold in the complex. ASK16 binds to the N-terminal region of CUL2 and acts as an adapter recruiting the F-box protein TIR1 which binds to indole-3-acetic acid (IAA) and the substrate, Aux/IAA transcription repressors. RBX1A binds to the C-terminal cullin-homology domain of CUL2 and recruits E2 enzyme. The leucine-rich repeat domain of TIR1 contains an inositol hexakisphosphate co-factor and recognizes auxin and the Aux/IAA polypeptide substrate through a single surface pocket. Anchored to the base of the TIR1 pocket, auxin binds to a partially promiscuous site. Docked on top of auxin, the Aux/IAA substrate peptide occupies the rest of the TIR1 pocket and completely encloses the hormone-binding site. By filling in a hydrophobic cavity at the protein interface, auxin enhances the TIR1-substrate interactions by acting as a molecular glue.

Gene Ontology: response to auxin (GO:0009733); SCF ubiquitin ligase complex (GO:0019005); auxin-activated signaling pathway (GO:0009734)

Components:
- myo-inositol hexakisphosphate (CHEBI:17401), 1 copy
- zinc(2+) (CHEBI:29105), 3 copies
- ASK16 (SKP1-like protein 16, UniProt O81055), 1 copy
- TIR1 (Protein TRANSPORT INHIBITOR RESPONSE 1, UniProt Q570C0), 1 copy
- RBX1A (RING-box protein 1a, UniProt Q940X7), 1 copy
- CUL2 (Cullin-2, UniProt Q9SRZ0), 1 copy

Ligands: indole-3-acetic acid (IAA) (CHEBI:16411)
EC: 2.3.2.27
Evidence: biological system reconstruction evidence based on inference from background scientific knowledge used in manual assertion (ECO:0005547)
References: PMID 17410169, PMID 21554755